Text mining of the figure suggests these Homo sapiens genes: VKORC1, GLA

Caption: Inhibition of the vitamin K cycle by warfarin. KH2 is converted to KO during the carboxylation of Glu to Gla residues by γ-glutamyl carboxylase. Under normal physiologic conditions in the liver, VKORC1 efficiently recycles KO back to KH2 in a 2-step reaction, generating K as an intermediate product (left side). The uncoupling of the 2 VKORC1-mediated reactions (KO→K and K→KH2) in the presence of warfarin, as described by Rishavy et al, causes a loss in efficiency of VKORC1 for the full recycling of KO to KH2 and a loss in carboxylation. However, because warfarin uncouples the reaction rather than directly inhibits the reaction, VKORC1 can still generate considerable amounts of the K intermediary. The completion of the final step (K→KH2) then becomes dependent on the extent to which the second warfarin-resistant vitamin K quinone reductase (2nd VKR) is present and active. Thus, although VKORC1 is responsible for the full recycling of KO to KH2 in the absence of warfarin, the recycling pathway changes in the presence of warfarin and requires cooperation of VKORC1 and the 2nd VKR. The degree of carboxylation in the presence of warfarin is therefore dependent on the expression and activity of 2nd VKR (indicated by the dotted arrows), the identity of which remains unknown to date.
Paper: Warfarin, a juggler’s demise. Laurent O. Mosnier. Blood. 2018 Jun 21;131(25):2742-2743. PMC6014355
Pathway figure: Warfarin, a juggler’s demise
